Bavisant dihydrochloride (USAN)
KEGG drug D09871

[Properties]
  Formula: C19H27N3O2. 2HCl. H2O
  Exact mass: 419.1742
  Mol weight: 420.37

[Efficacy]
  Nootropic, H3 receptor antagonist

[Targets]
  HRH3

[Classification]
  Target-based classification of drugs > G Protein-coupled receptors > Rhodopsin family > Histamine > HRH3

[Comment]
  Treatment of disorders of cognition and wakefulness
  Chemical structure group: DG02043

[Cross-references]
  CAS: 1103522-80-0
  PubChem: 135626626
  LigandBox: D09871
